Pathway figure: Schematic of merlin and p75NTRsignaling in myelinating and demyelinated Schwann cells versus schwannoma cells.(A) Merlin is dephosphorylated in myelinating Schwann cells, which promotes cellular quiescence
Paper: Schwannomas provide insight into the role of p75NTR and merlin in Schwann cells following nerve injury and during regeneration. Elise Cheng, et al. Neural Regen Res. 2016 Jan;11(1):73-74. PMC4774233, F1
Possible Homo sapiens genes, matched automatically to the figure's text: MAPK8, NFKB1, NF2, CCNE1, MAPK10, MAPK9

Caption: Schematic of merlin and p75NTRsignaling in myelinating and demyelinated Schwann cells versus schwannoma cells.(A) Merlin is dephosphorylated in myelinating Schwann cells, which promotes cellular quiescence. (B) When nerve injury occurs, Schwann cells are denervated and merlin is phosphorylated. Denervated Schwann cells may either proliferate or undergo apoptosis. Activation of p75NTR by binding to proneurotrophin promotes apoptosis by gamma secretase cleavage resulting in an intracellular domain that promotes apoptosis. p75NTR also activates the JNK pathway. (C) Signaling downstream of p75NTR is deranged in schwannoma cells. JNK activation by p75NTR promotes survival through a nuclear factor kappaB (NF-κB) dependent pathway and also through an NF-κB independent pathway. NF-κB is also directly activated by p75NTR. Inhibitors of NF-κB, such as BAY11-7082 (BAY11) and of JNK, such as SP600125 or lnhibitor of JNK-based on JNK-interacting protein-1 (I-JIP), have been shown to reduce schwannoma cell survival in vitro, confirming that NF-κB and JNK represent potential therapeutic targets.
